Text mining of the figure suggests these Homo sapiens genes: CDC37, BAD, RHEB, MTOR

Caption: The PI3K-AKT pathway is transcriptionally regulated throughout the lactation cycle. The PI3K-AKT pathway is enriched with genes differentially regulated during (A) pregnancy, (B) lactation, and (C) involution. Green nodes are down-regulated, red nodes are up-regulated.
Paper: Gene regulatory networks in lactation: identification of global principles using bioinformatics. Danielle G Lemay, et al. BMC Syst Biol. 2007;1:56-56. PMC2225983, F3
Pathway figure: PI3K-AKT pathway is transcriptionally regulated throughout the lactation cycle
